Pathway: fatty acid biosynthesis
Organism: Micrococcus luteus (strain ATCC 4698 / DSM 20030 / JCM 1464 / CCM 169 / CCUG 5858 / IAM 1056 / NBRC 3333 / NCIMB 9278 / NCTC 2665 / VKM Ac-2230) (Micrococcus lysodeikticus)

Class: Lipid metabolism

Member: Acyl carrier protein, gene acpP (Mlut_09300), UniProt C5CAR8
  Location: Cytoplasm
  Function: Carrier of the growing fatty acid chain in fatty acid biosynthesis.
  Evidence for the pathway: by sequence model
